EC 3.10.1.2: cyclamate sulfohydrolase (BRENDA)
Reaction: cyclohexylsulfamate + H2O = Cyclohexylamine + sulfate
Class: Hydrolases > Acting on sulfur-nitrogen bonds > Acting on sulfur-nitrogen bonds (only sub-subclass identified to date)
Synonyms: cyclamate sulfamatase, cyclamate sulfamidase, amidase, cyclohexylsulfamate sulf-
KEGG pathways: Microbial metabolism in diverse environments

Protein in Pseudomonas sp.: studied in [Niimura 1974]
Substrates and products in Pseudomonas sp.: N-(n-amyl)sulfamate + H2O -> n-amylamine + sulfate [Niimura 1974]; N-(n-hexyl)sulfamate + H2O -> n-hexylamine + sulfate [Niimura 1974]; N-(n-octyl)sulfamate + H2O -> n-octylamine + sulfate [Niimura 1974]; N-(n-propyl)sulfamate + H2O -> n-propylamine + sulfate [Niimura 1974]; N-cyclohexylsulfamate + H2O -> cyclohexylamine + sulfate [Niimura 1974]
Metals and ions in Pseudomonas sp.: Ca2+ (stimulation) [Niimura 1974]
Inhibitors (-) in Pseudomonas sp.: (NH4)2SO4 [Niimura 1974]; BaCl2 [Niimura 1974]; Cd2+ [Niimura 1974]; CoSO4 [Niimura 1974]; CuSO4 [Niimura 1974]; Cyclohexylamine [Niimura 1974]; EDTA (metal ions reverse inhibition) [Niimura 1974]; H3BO3 [Niimura 1974]; Hg2+ [Niimura 1974]; iodoacetic acid [Niimura 1974]; MgSO4 [Niimura 1974]; MnCl2 [Niimura 1974]; Na2B4O7 [Niimura 1974]; Na2CO3 [Niimura 1974]; Na2SO3 [Niimura 1974]; NaN3 [Niimura 1974]; NH2OH [Niimura 1974]; NiSO4 [Niimura 1974]; p-chloromercuribenzoate [Niimura 1974]; phosphate [Niimura 1974]; potassium citrate [Niimura 1974]; ZnSO4 [Niimura 1974]
KM in Pseudomonas sp.: 5 mM for cyclamate [Niimura 1974]
Specific activity in Pseudomonas sp.: 160 µmol/min/mg [Niimura 1974]
pH optimum in Pseudomonas sp.: 6.5-6.7 [Niimura 1974]
pH range in Pseudomonas sp.: 5.9-7.5 [Niimura 1974]
Temperature optimum in Pseudomonas sp.: 50 °C [Niimura 1974]
Thermal stability in Pseudomonas sp.: 50 °C (2 h without loss of activity) [Niimura 1974]; 60 °C (40% loss of activity after 20 min) [Niimura 1974]; 70 °C (completely inactivated after 5 min) [Niimura 1974]
Stability in Pseudomonas sp.: gelatin is effective stabilizer [Niimura 1974]; in Tris buffer minor loss of activity than in phosphate buffer [Niimura 1974]
Storage in Pseudomonas sp.: -20°C, 0.04 M Tris-HCl buffer, pH 7.2, 0.2% gelatin, 3 months, 10% loss of activity [Niimura 1974]

Protein in Pseudomonas sp. K: studied in [Niimura 1974]
Substrates and products in Pseudomonas sp. K: N-(n-amyl)sulfamate + H2O -> n-amylamine + sulfate [Niimura 1974]; N-(n-hexyl)sulfamate + H2O -> n-hexylamine + sulfate [Niimura 1974]; N-(n-octyl)sulfamate + H2O -> n-octylamine + sulfate [Niimura 1974]; N-(n-propyl)sulfamate + H2O -> n-propylamine + sulfate [Niimura 1974]; N-cyclohexylsulfamate + H2O -> cyclohexylamine + sulfate [Niimura 1974]

References:
[Niimura 1974] Niimura, T.; Tokiedo, T.; Yamaha, T. Partial purification and some properties of cyclamate sulfamatase (1974), J. Biochem., 75, 407-417.